NMT2: innate immunity interactions
Curated in InnateDB. Organism: Homo sapiens.

APP interacts with NMT2 (physical association). protein array, PMID 21832049
ZNRF1 interacts with NMT2 (physical association). anti tag coimmunoprecipitation, epithelial cell, embryonic kidney cell line, PMID 26186194